Hedgehog pathway
A review of hedgehog signaling in cranial bone development. Angel Pan, et al. Front Physiol. 2013;4:61. PMC3613593, F1

Hedgehog pathway. The Hedgehog (HH) ligand precursor undergoes a series of modifications until reaching an active, multimeric form (shown in yellow). All three HH ligands then signal through the same pathway: following multimeric HH ligand release from Dispatched (DISP) and secretion from the signaling cell, the HH ligand binds to Patched (PTCH) on the receiving cell, releasing Smoothened (SMO) from constitutive inhibition (Cohen, ). Released SMO then shuttles through the cilia. This signals activation of the Gli2/3 complex (shown as Gli2/3A), which promotes gene expression via Gli1, while simultaneously inhibiting the Gli3 repressor form (shown as Gli3R). In the presence of HH activated SMO, the Kif3a motor complex promotes Gli2/3A expression and inhibits repression by Gli3R (Rohatgi and Scott, ). HHAT is necessary for post-translational palmitoylation of HH; in the absence of HHAT, HH secretion is decreased (Dennis et al., ). In the presence of HH, BOC, CDO, and GAS1 bind to PTCH to form complexes which repress SMO, allowing downstream signaling through Gli to continue (Izzi et al., ). RAB23 (shown in red) functions as a negative regulator of the HH pathway, most likely through interaction with the Gli2 activator and Gli3 repressor forms. Please note, the depiction of SMO as a 7-transmembrane protein and both PTCH and DISP as a 12-transmembrane protein correspond to their respective biological conformations (De Rivoyre et al., ; Cohen, ).

Candidate Homo sapiens genes, from OCR of the figure and alias matching: SMO, RAB23, GLI2, GLI3, KIF3A, GAS1, BOC, GLI1
